L-lysine biosynthesis via DAP pathway in Staphylococcus aureus (strain Newman)

Class: Amino-acid biosynthesis

Sub-pathway: (S)-tetrahydrodipicolinate from L-aspartate
Step 3 of 4: 4-hydroxy-tetrahydrodipicolinate synthase, gene dapA (NWMN_1306), UniProt A6QGU6, EC 4.3.3.7
  L-aspartate 4-semialdehyde + pyruvate = (2S,4S)-4-hydroxy-2,3,4,5-tetrahydrodipicolinate + H2O + H(+) [RHEA:34171]
  Location: Cytoplasm
  Evidence for the pathway: by sequence model
Step 4 of 4: 4-hydroxy-tetrahydrodipicolinate reductase, gene dapB (NWMN_1307), UniProt A6QGU7, EC 1.17.1.8
  (S)-2,3,4,5-tetrahydrodipicolinate + NAD(+) + H2O = (2S,4S)-4-hydroxy-2,3,4,5-tetrahydrodipicolinate + NADH + H(+) [RHEA:35323]
  (S)-2,3,4,5-tetrahydrodipicolinate + NADP(+) + H2O = (2S,4S)-4-hydroxy-2,3,4,5-tetrahydrodipicolinate + NADPH + H(+) [RHEA:35331]
  Location: Cytoplasm
  Function: Catalyzes the conversion of 4-hydroxy-tetrahydrodipicolinate (HTPA) to tetrahydrodipicolinate.
  Evidence for the pathway: by sequence model

Sub-pathway: LL-2,6-diaminopimelate from (S)-tetrahydrodipicolinate (acetylase route)
Step 1 of 3: 2,3,4,5-tetrahydropyridine-2,6-dicarboxylate N-acetyltransferase, gene dapH (NWMN_1308), UniProt A6QGU8, EC 2.3.1.89
  (S)-2,3,4,5-tetrahydrodipicolinate + acetyl-CoA + H2O = L-2-acetamido-6-oxoheptanedioate + CoA [RHEA:13085]
  Evidence for the pathway: by sequence model
